# NR1H2, nuclear receptor subfamily 1, group H, member 2 (Macaca mulatta)

Lipid-related gene in the LIPID MAPS Proteome Database (LMP014425). Gene ID 719210. UniProt F7F982, F6ZNM1.

Map Location: chromosome:19
Similarity: Belongs to the nuclear hormone receptor family.
Similarity: Contains nuclear receptor DNA-binding domain.
GO function: ligand-activated sequence-specific DNA binding RNA polymerase II transcription factor activity (IEA); RNA polymerase II core promoter proximal region sequence-specific DNA binding (IEA); RNA polymerase II core promoter proximal region sequence-specific DNA binding transcription factor activity involved in positive regulation of transcription (IEA); steroid hormone receptor activity (IEA); zinc ion binding (IEA)
GO process: cellular lipid metabolic process (IEA); negative regulation of cholesterol storage (IEA); negative regulation of lipid transport (IEA); negative regulation of pinocytosis (IEA); negative regulation of transcription, DNA-templated (IEA); positive regulation of cellular protein metabolic process (IEA); positive regulation of cholesterol efflux (IEA); positive regulation of fatty acid biosynthetic process (IEA); positive regulation of lipoprotein lipase activity (IEA); positive regulation of triglyceride biosynthetic process (IEA)
GO component: cytoplasm (IEA); nucleus (IEA)
Domains: Liver X receptor; Nuclear hormone receptor, ligand-binding; Nuclear hormone receptor, ligand-binding, core; Steroid hormone receptor; Zinc finger, NHR/GATA-type; Zinc finger, nuclear hormone receptor-type